PRIM2: pathway-derived functional interactions
Reactome functional interaction network. Organism: Homo sapiens.

- PRIM2 acts on and is acted on by [activation, catalysis, same complex, shared input] CTC1, STN1, TEN1.
- PRIM2 acts on and is acted on by [catalysis, same complex, shared input] POLA1, POLA2, PRIM1.
- PRIM2 is acted on by [activation, same complex, shared input] RPA1, RPA2, RPA3.
- PRIM2 is acted on by [activation] CDC45, CDC6, CDC7, CDK2, DBF4, MCM10, MCM2, MCM3, MCM4, MCM5, MCM6, MCM7, MCM8, ORC1, ORC2, ORC3, ORC4, ORC5, ORC6, RPA4.
- PRIM2 is acted on by [catalysis, same complex, shared input] POLD1, POLD2, POLD3, POLD4.
- PRIM2 is acted on by [catalysis] FEN1.
- PRIM2 is functionally linked, without direction, to [same complex, shared input] ACD, DNA2, PCNA, POLE, POLE2, POLE3, POLE4, POT1, RFC1, RFC2, RFC3, RFC4, RFC5, TERF1, TERF2, TERF2IP, TINF2.